Pathway figure: BMP signaling pathway and regulation of SMAD activity
Paper: Signaling in Cell Differentiation and Morphogenesis. M. Albert Basson. Cold Spring Harb Perspect Biol. 2012 Jun;4(6):a008151. PMC3367549, F4
Automatic matches of the figure's words to Homo sapiens gene names (unchecked): SMAD5, SMAD1, SMAD6, SMAD7, SMAD4

Caption: The BMP signaling pathway and regulation of SMAD activity. Binding of BMP ligand to BMPRII results in dimerization with BMPRI and phosphorylation of receptor (R-)Smads (Smad1, 5, or 8) close to the carboxyl terminus. These activated R-Smads complex with a Co-Smad (Smad4) and the Smad complex translocates to the nucleus where they interact with other transcriptional regulators to control gene transcription. Negative feedback mechanisms include the expression of SMAD6,7, which competes with SMAD1,5,8 for binding to BMPRI. Both WNT and RTK signaling pathways have been shown to inhibit BMP signaling at the level of Smad1. ERK phosphorylates the linker region in between the amino- and carboxy-terminal domains of Smad, which primes Smad for a further phosphorylation by GSK3. Dually phosphorylated Smad is targeted for degradation. Secreted BMP antagonists such as Noggin bind to and sequester BMP ligand in the extracellular space.
